alpha-(4-fluorophenyl)-4-(5-fluoro-2-pyrimidinyl)-1-piperazine butanol
organism not stated, Comparative Toxicogenomics Database, MeSH C050408

Interactions in context:
- alpha-(4-fluorophenyl)-4-(5-fluoro-2-pyrimidinyl)-1-piperazine butanol binds to and results in increased activity of HTR1A protein (PMID 19283364)
- alpha-(4-fluorophenyl)-4-(5-fluoro-2-pyrimidinyl)-1-piperazine butanol binds to and results in decreased activity of SIGMAR1 protein (PMID 18281903, 19283364)
